Reaction: NADH + tetradecanoyl-CoA + 5 H(+) + O2 = cis-tetradec-11-enoyl-CoA + NAD(+) + 2 H2O
Mass and charge balanced.
Compounds:
- NADH (MNXM10; chebi:57945), C21H27N7O14P2, charge -2, SMILES NC(=O)C1=CN([C@@H]2O[C@H](COP(=O)([O-])OP(=O)([O-])OC[C@H]3O[C@@H](N4C=NC5=C4N=CN=C5N)[C@H](O)[C@@H]3O)[C@@H](O)[C@H]2O)C=CC1
- tetradecanoyl-CoA (MNXM1104283; chebi:57385), C35H58N7O17P3S, charge -4, SMILES CCCCCCCCCCCCCC(=O)SCCNC(=O)CCNC(=O)[C@H](O)C(C)(C)COP(=O)([O-])OP(=O)([O-])OC[C@H]1O[C@@H](N2C=NC3=C2N=CN=C3N)[C@H](O)[C@@H]1OP(=O)([O-])[O-]
- H(+) (MNXM1; mnx:PROTON), H, charge 1, SMILES [H+]
- O2 (MNXM735438; chebi:15379), O2, charge 0, SMILES O=O
- cis-tetradec-11-enoyl-CoA (MNXM2355; chebi:15461), C35H60N7O17P3S, charge 0, SMILES CC/C=C\CCCCCCCCCC(=O)SCCNC(=O)CCNC(=O)[C@H](O)C(C)(C)COP(=O)(O)OP(=O)(O)OC[C@H]1O[C@@H](N2C=NC3=C2N=CN=C3N)[C@H](O)[C@@H]1OP(=O)(O)O
- NAD(+) (MNXM8; chebi:57540), C21H26N7O14P2, charge -1, SMILES NC(=O)C1=CC=C[N+]([C@@H]2O[C@H](COP(=O)([O-])OP(=O)([O-])OC[C@H]3O[C@@H](N4C=NC5=C4N=CN=C5N)[C@H](O)[C@@H]3O)[C@@H](O)[C@H]2O)=C1
- H2O (WATER; mnx:WATER), H2O, charge 0, SMILES [H]O[H]

The same reaction in each source database:
- KEGG: Tetradecanoyl-CoA + NADH + Oxygen + H+ <=> (Z)-11-Tetradecenoyl-CoA + NAD+ + 2 H2O
- ModelSEED: NADH + O2 + H+ + Myristoyl-CoA = 2 H2O + NAD + (11Z)-Tetradecenoyl-CoA

Names: n-tetradecanoyl-CoA,NADH:O2 oxidoreductase [11-(Z) desaturating]; n-tetradecanoyl-CoA, NADH:O2 oxidoreductase [11-(Z) desaturating]; R05322; myristoyl-CoA 11-(Z) desaturase; n-tetradecanoyl-CoA,NAD(P)H:O2 oxidoreductase [11-(Z) desaturating]; n-tetradecanoyl-CoA,NADPH:O2 oxidoreductase [11-(Z) desaturating]
EC numbers: 1.14.99.32 (Transferred entry: 1.14.19.5)
Source identifiers: KEGG R05322, ModelSEED rxn03632
MetaNetX MNXR109481
